baricitinib
Homo sapiens, Comparative Toxicogenomics Database, MeSH C000596027

Baricitinib results in decreased activity of protein:
- AAK1, GAK (PMID 32113509)
- JAK1, JAK2 (PMID 29687421)

Interactions in context:
- baricitinib inhibits the reaction [OSM protein results in increased expression of CCL2 mRNA] (PMID 23968543)
- baricitinib inhibits the reaction [OSM protein results in increased phosphorylation of and results in increased activity of JAK1 protein] (PMID 23968543)
- baricitinib inhibits the reaction [OSM protein results in increased phosphorylation of and results in increased activity of JAK2 protein] (PMID 23968543)
- baricitinib inhibits the reaction [OSM protein results in increased phosphorylation of and results in increased activity of JAK3 protein] (PMID 23968543)
- baricitinib inhibits the reaction [OSM protein results in increased expression of SAA1 mRNA] (PMID 23968543)
- baricitinib inhibits the reaction [OSM protein results in increased expression of SAA2 mRNA] (PMID 23968543)

Effects on cell and tissue processes:
- [[baricitinib results in decreased activity of AAK1 protein] which results in decreased clathrin coat assembly involved in endocytosis] which results in decreased viral entry into host cell, in Epithelial Cells (PMID 32113509)
- [[baricitinib results in decreased activity of GAK protein] which results in decreased clathrin coat assembly involved in endocytosis] which results in decreased viral entry into host cell, in Epithelial Cells (PMID 32113509)
